TRAPPC2L (trafficking protein particle complex 2-like)
Signalling relations curated in SPIKE. Organism: Homo sapiens.

Interacts with: TRAPPC3 (Y2H) [PMID 17145710]